Poly(ADP-ribose) glycohydrolase ARH3 (gene ADPRHL2, UniProt Q3SYV9, BMDBP00132)

Organism: Bos taurus
Type: enzyme
EC: 3.5.1.-, 3.2.1.143, 3.2.2.-
General function: Posttranslational modification, protein turnover, chaperones
Specific function: Poly(ADP-ribose) synthesized after DNA damage is only present transiently and is rapidly degraded by poly(ADP-ribose) glycohydrolase. Poly(ADP-ribose) metabolism may be required for maintenance of the normal function of neuronal cells. Generates ADP-ribose from poly-(ADP-ribose), but does not hydrolyze ADP-ribose-arginine, -cysteine, -diphthamide, or -asparagine bonds. Due to catalytic inactivity of PARG mitochondrial isoforms, ARH3 is the only PAR hydrolyzing enzyme in mitochondria (By similarity).

Associated metabolites
D-Ribose; Magnesium; Adenosine diphosphate ribose; ADP